Reaction: (S)-2,3-epoxysqualene (MNXM727928) = taraxerol (MNXM733670)
Mass and charge balanced.
Compounds:
- (S)-2,3-epoxysqualene (MNXM727928; chebi:15441), C30H50O, charge 0, SMILES CC(C)=CCC/C(C)=C/CC/C(C)=C/CC/C=C(\C)CC/C=C(\C)CC[C@@H]1OC1(C)C
- taraxerol (MNXM733670; chebi:9402), C30H50O, charge 0, SMILES CC1(C)CC[C@]2(C)CC=C3[C@]4(C)CC[C@H]5C(C)(C)[C@@H](O)CC[C@]5(C)[C@H]4CC[C@@]3(C)[C@@H]2C1

The same reaction in each source database:
- KEGG: (S)-2,3-Epoxysqualene <=> Taraxerol
- MetaCyc: (3S)-2,3-epoxy-2,3-dihydrosqualene => taraxerol
- Rhea: (S)-2,3-epoxysqualene = taraxerol
- ModelSEED: Squalene 2,3-oxide = Taraxerol

Names: (S)-2,3-epoxysqualene mutase (cyclizing, taraxerol-forming); (3S)-2,3-epoxy-2,3-dihydrosqualene mutase (cyclizing, taraxerol-forming); R09476; RsM2; taraxerol synthase
EC numbers: 5.4.99.35 (taraxerol synthase)
Source identifiers: KEGG R09476, MetaCyc RXN-9916, Rhea 30431, ModelSEED rxn16318
MetaNetX MNXR112899
